Ortholog: syntaxin 10
KEGG ortholog K23937
Symbol: STX10

[Pathways]
  Salmonella infection (map05132)

[Functional classification]
  KEGG Orthology (KO) > Brite Hierarchies > Protein families: genetic information processing > Membrane trafficking
  Membrane trafficking > SNARE > SNAP-25[C] (Qc) > STX10

[Genes in model organisms]
  Homo sapiens (human): STX10
  Danio rerio (zebrafish): stx10

[References]
  Tang BL et al. Syntaxin 10: a member of the syntaxin family localized to the trans-Golgi network. Biochem Biophys Res Commun 242:345-50 (1998) PMID:9446797
